Pathway: AMP biosynthesis via salvage pathway
Organism: Erythrobacter litoralis (strain HTCC2594)

Class: Purine metabolism

Sub-pathway: AMP from ADP
Step 1 of 1: Adenylate kinase, gene adk (ELI_08080), UniProt Q2N9D3, EC 2.7.4.3
  AMP + ATP = 2 ADP [RHEA:12973]
  Location: Cytoplasm
  Evidence for the pathway: by sequence model

Sub-pathway: AMP from adenine
Step 1 of 1: Adenine phosphoribosyltransferase, gene apt (ELI_13650), UniProt Q2N669, EC 2.4.2.7
  AMP + diphosphate = 5-phospho-alpha-D-ribose 1-diphosphate + adenine [RHEA:16609]
  Location: Cytoplasm
  Evidence for the pathway: by sequence model
